Ligand: bosmolisib
Type: synthetic organic

Targets:
1. phosphatidylinositol-4,5-bisphosphate 3-kinase catalytic subunit delta [PIK3CD] (inhibitor, inhibition; pIC50 8.7; human; PMID 35288465)
2. phosphatidylinositol-4,5-bisphosphate 3-kinase catalytic subunit gamma [PIK3CG] (inhibitor, inhibition; pIC50 7.8; human; PMID 35288465)